Organism: Acidovorax ebreus (strain TPSY) (Diaphorobacter sp. (strain TPSY))

Member: Bifunctional protein GlmU, gene glmU (Dtpsy_0615), UniProt B9MD63, EC 2.7.7.23, 2.3.1.157
  alpha-D-glucosamine 1-phosphate + acetyl-CoA = N-acetyl-alpha-D-glucosamine 1-phosphate + CoA + H(+) [RHEA:13725]
  N-acetyl-alpha-D-glucosamine 1-phosphate + UTP + H(+) = UDP-N-acetyl-alpha-D-glucosamine + diphosphate [RHEA:13509]
  Cofactors: Mg(2+)
  Location: Cytoplasm
  Function: Catalyzes the last two sequential reactions in the de novo biosynthetic pathway for UDP-N-acetylglucosamine (UDP-GlcNAc). The C-terminal domain catalyzes the transfer of acetyl group from acetyl coenzyme A to glucosamine-1-phosphate (GlcN-1-P) to produce N-acetylglucosamine-1-phosphate (GlcNAc-1-P), which is converted into UDP-GlcNAc by the transfer of uridine 5-monophosphate (from uridine 5-triphosphate), a reaction catalyzed by the N-terminal domain.
  Evidence for the pathway: by sequence model
Member: UDP-3-O-acylglucosamine N-acyltransferase, gene lpxD (Dtpsy_1233), UniProt B9MGM7, EC 2.3.1.191
  a UDP-3-O-[(3R)-3-hydroxyacyl]-alpha-D-glucosamine + a (3R)-hydroxyacyl-[ACP] = a UDP-2-N,3-O-bis[(3R)-3-hydroxyacyl]-alpha-D-glucosamine + holo-[ACP] + H(+) [RHEA:53836]
  Function: Catalyzes the N-acylation of UDP-3-O-acylglucosamine using 3-hydroxyacyl-ACP as the acyl donor. Is involved in the biosynthesis of lipid A, a phosphorylated glycolipid that anchors the lipopolysaccharide to the outer membrane of the cell.
  Evidence for the pathway: by sequence model

Pathway: LPS lipid A biosynthesis (bacterial outer membrane biogenesis) in Acidovorax ebreus (strain TPSY) (Diaphorobacter sp. (strain TPSY)).
